Organism: Homo sapiens
Source: CollecTRI2
Regulator class: DNA-binding transcription factor
Content: signed links from curated resources and from text mining of abstracts (ExTRI2); counts in brackets are statements of an increase or a decrease

Activated targets (14):
- BGLAP (bone gamma-carboxyglutamate protein): ExTRI2; PMID 12151083
- CCND1 (cyclin D1): ExTRI2; PMID 33174391
- COL1A1 (collagen type I alpha 1 chain): ExTRI2 (2 up, 0 down); PMID 32022446
- GATA1 (GATA binding protein 1): ExTRI2; PMID 11807044
- HHEX (hematopoietically expressed homeobox): ExTRI2; PMID 16491121
- ID2 (inhibitor of DNA binding 2): ExTRI2; PMID 16491121
- LDLR (low density lipoprotein receptor): ExTRI2 (2 up, 0 down); PMID 27693511
- PCDH12 (protocadherin 12): ExTRI2; PMID 33779885
- POSTN (periostin): ExTRI2; PMID 25383261
- SCARB1 (scavenger receptor class B member 1): ExTRI2 (2 up, 0 down); PMID 27693511
- SDC1 (syndecan 1): ExTRI2 (2 up, 0 down); PMID 27693511
- SMAD2 (SMAD family member 2): ExTRI2; PMID 18992195
- SPP1 (secreted phosphoprotein 1): ExTRI2; PMID 16491121
- VCAN (versican): ExTRI2; PMID 25383261

Repressed targets (47):
- HOXA11 (homeobox A11): ExTRI2; PMID 37218515
- PIAS3 (protein inhibitor of activated STAT 3): ExTRI2; PMID 29950561
- POMC (proopiomelanocortin): ExTRI2; PMID 31394504
- TAGLN (transgelin): ExTRI2, NTNU Curated (0 up, 2 down); PMID 14654367
- GATA2 (GATA binding protein 2): ExTRI2; PMID 22705548
- RB1 (RB transcriptional corepressor 1): GEREDB; PMID 12464389
- RUNX2 (RUNX family transcription factor 2): ExTRI2; PMID 16299379
- CDK6 (cyclin dependent kinase 6): TFactS; PMID 15254224
- NR3C1 (nuclear receptor subfamily 3 group C member 1): ExTRI2 (0 up, 2 down); PMID 16249187
- SERPINE1 (serpin family E member 1): ExTRI2, NTNU Curated (1 up, 2 down); PMID 15716278, 19047146, 14609530, 15047707
- COL5A2 (collagen type V alpha 2 chain): ExTRI2 (1 up, 2 down); PMID 32022446
- MAPK1 (mitogen-activated protein kinase 1): ExTRI2; PMID 17850776
- ANKRD1 (ankyrin repeat domain 1): TFactS; PMID 11139470
- PCK2 (phosphoenolpyruvate carboxykinase 2, mitochondrial): GEREDB; PMID 16249187
- SP7 (Sp7 transcription factor): ExTRI2; PMID 18703512
- COL1A2 (collagen type I alpha 2 chain): ExTRI2, NTNU Curated (0 up, 2 down); PMID 15498344
- IL1R1 (interleukin 1 receptor type 1): ExTRI2; PMID 20171181
- ID1 (inhibitor of DNA binding 1): ExTRI2 (0 up, 2 down); PMID 14645520, 17451649
- BMP1 (bone morphogenetic protein 1): ExTRI2; PMID 16203197
- IL1B (interleukin 1 beta): ExTRI2; PMID 26916040
- VDR (vitamin D receptor): ExTRI2; PMID 10224044
- PRKCD (protein kinase C delta): ExTRI2; PMID 22283839
- TRAF6 (TNF receptor associated factor 6): ExTRI2; PMID 24096742
- TBX6 (T-box transcription factor 6): ExTRI2, GEREDB; PMID 19561075
- MAP3K7 (mitogen-activated protein kinase kinase kinase 7): ExTRI2 (0 up, 2 down); PMID 10748100, 24096742
- GFAP (glial fibrillary acidic protein): ExTRI2; PMID 33842605
- PROC (protein C, inactivator of coagulation factors Va and VIIIa): GEREDB; PMID 12407115
- COL10A1 (collagen type X alpha 1 chain): GEREDB; PMID 12919880
- HAMP (hepcidin antimicrobial peptide): ExTRI2 (0 up, 2 down); PMID 29575577, 22960056
- DLX3 (distal-less homeobox 3): ExTRI2; PMID 16687405
- RELA (RELA proto-oncogene, NF-kB subunit): ExTRI2; PMID 37180935
- STAT3 (signal transducer and activator of transcription 3): ExTRI2 (1 up, 2 down); PMID 29950561
- ACVR1 (activin A receptor type 1): ExTRI2 (0 up, 2 down); PMID 28847510
- RUNX1 (RUNX family transcription factor 1): ExTRI2 (0 up, 2 down); PMID 17213321, 21576367
- DES (desmin): ExTRI2; PMID 33842605
- TNFRSF11B (TNF receptor superfamily member 11b): GEREDB; PMID 16405960
- MYF5 (myogenic factor 5): ExTRI2; PMID 19561075
- BMPR1A (bone morphogenetic protein receptor type 1A): ExTRI2; PMID 33166654
- KLF1 (KLF transcription factor 1): ExTRI2, NTNU Curated (1 up, 3 down); PMID 22705548, 11807044
- FN1 (fibronectin 1): ExTRI2; PMID 33842605
- ESX1 (ESX homeobox 1): ExTRI2, GEREDB (0 up, 3 down); PMID 16687405
- PROM1 (prominin 1): ExTRI2, GEREDB (0 up, 2 down); PMID 20196115
- PPARG (peroxisome proliferator activated receptor gamma): ExTRI2, NTNU Curated (1 up, 1 down); PMID 23071089, 12589053
- WDR5 (WD repeat domain 5): GEREDB; PMID 10748100, 15498344, 11737269
- BMP2 (bone morphogenetic protein 2): ExTRI2; PMID 25864564
- CDKN1A (cyclin dependent kinase inhibitor 1A): ExTRI2, GEREDB (0 up, 2 down); PMID 12464389
- SMAD3 (SMAD family member 3): ExTRI2 (0 up, 3 down); PMID 22283839, 29907569, 22613712

Targets with no sign in the literature, given a negative sign by the database's default rules (3):
- FOXD1 (forkhead box D1): GEREDB; PMID 15716278
- PELI1 (pellino E3 ubiquitin protein ligase 1): ExTRI2; PMID 20171181
- TGFB1 (transforming growth factor beta 1): ExTRI2; PMID 14609530

Regulator: SMAD6 (SMAD family member 6)
